Tnfaip6: innate immunity interactions
Curated in InnateDB. Organism: Mus musculus.

- PTX3 physically interacts with Tnfaip6 (physical interaction). solid phase assay, PMID 21619930
- Tnfaip6 interacts with Cebpd (physical association; Tnfaip6 dna). chromatin immunoprecipitation array, macrophage, bone marrow, PMID 19270711